MIR1284 (Homo sapiens): relations recorded in Comparative Toxicogenomics Database

MIR1284 is affected by Radon [PMID 23294299]; paraquat [PMID 25314302].